Possible Homo sapiens genes, matched automatically to the figure's text: HADH, SDHD, MT-CYB

Caption: Down-regulated genes in the process of oxidative phosphorylation and the tricarboxylic acid cycle. (A) Genes involved in the oxidative phosphorylation pathway. (B) Genes involved in the citric acid cycle pathway. The newly discovered down-regulated genes after three days of interleukin-6 infusion are marked in green. ATP, adenosine triphosphate; TCA, tricarboxylic acid cycle.
Paper: Transcriptome Analysis of Immune Receptor Activation and Energy Metabolism Reduction as the Underlying Mechanisms in Interleukin-6-Induced Skeletal Muscle Atrophy. Hualin Sun, et al. Front Immunol. 2021;12:730070. PMC8450567, F5
Pathway figure: Transcriptome Analysis of Immune Receptor Activation and Energy Metabolism Reduction as the Underlying Mechanisms in Interleukin-6-Induced Skeletal Muscle Atrophy
